HMG-CoA reductase inhibition leading to decreased fertility
Adverse outcome pathway 124, AOP-Wiki. Short name: HMGCR inhibition to male fertility

Abstract:
During sexual differentiation and gonadal development in utero or in ovo, androgenic tissues develop, in part, under the control of testosterone (Viger et al. 2005). Reduction of circulating testosterone during this crucial time of development can result in malformed reproductive tracts in males. Exposure to drugs (e.g., statins) or other compounds may cause male reproductive tract abnormalities by inhibiting HMG-CoA reductase, which is the rate-limiting enzyme in the production of cholesteron, the precursor of testosterone.

Events in order:
1. Molecular initiating event: Inhibition, HMG-CoA reductase [cellular level]
2. Key event: Decrease, circulating testosterone levels [tissue level]
3. Key event: malformed, Male reproductive tract [individual level]
4. Key event: Decreased, mevalonate [cellular level]
5. Key event: Decreased, cholesterol [tissue level]
6. Adverse outcome: Decrease, Fertility [individual level]

Causal links:
- Inhibition, HMG-CoA reductase leads to Decreased, mevalonate (adjacent, evidence high)
- malformed, Male reproductive tract leads to Decrease, Fertility (adjacent)
- Decreased, mevalonate leads to Decreased, cholesterol (adjacent)
- Decrease, circulating testosterone levels leads to malformed, Male reproductive tract (non-adjacent)
- Decreased, cholesterol leads to Decrease, circulating testosterone levels (non-adjacent)

Taxa (evidence): Rattus rattus
Life stages: Fetal (low)
Sex: Male

Overall assessment:
This AOP was developed primarily from one study of exposure of rats in utero to simvastatin (as well as a phthalate ester; Beverley et al., 2015) and biological plausibility. It currently should be considered putative and untested.

References:
Beverly, B. E. J., et al. (2014). "Simvastatin and Dipentyl Phthalate Lower Ex Vivo Testicular Testosterone Production and Exhibit Additive Effects on Testicular Testosterone and Gene Expression Via Distinct Mechanistic Pathways in the Fetal Rat." Toxicological Sciences.